SMS (spermine synthase)
Signalling relations curated in SPIKE. Organism: Homo sapiens.

- Upstream: AR activates (+) SMS by transcription regulation [Massie 2007, PMID 17721441]
- Interacts with: FTSJ1 (Y2H) [PMID 17145710]; TFE3 (Y2H) [PMID 17145710]; EZH2 (IP) [PMID 16169070]